Regulon: HutC regulon
Organism: Pseudomonas aeruginosa PAO1
Source: RegPrecise 3
Regulator type: Transcription factor
Regulation mode: repressor
Size: 13 genes in 3 operons
Method: comparative genomics reconstruction; positions are relative to the first gene's start codon
Biological process: Histidine utilization
Effector: cis-Urocanic acid
Regulator family: GntR/Others
Regulator locus tag: PA5105
Regulog: HutC - Pseudomonadaceae

Regulated operons:
- hutC-hutD. Site: TTATTTGTATATACATATAC at -77 (score 5.4). Genes: hutC (PA5105): Histidine utilization repressor, GntR family; hutD (PA5104): Conserved hypothetical protein related to histidine degradation.
- hutF. Site: GTATATGTATATACAAATAA at -43 (score 5.4). Genes: hutF (PA5106): Formiminoglutamic iminohydrolase (EC 3.5.3.13).
- hutU-COG1457 (CodB)-hutH-hisT-hutX-hutW-hutV-hutH2-hutI-hutG. Site: ATACTTGTATGTACAAGCAT at -121 (score 5.9). Genes: hutU (PA5100): Urocanate hydratase (EC 4.2.1.49); COG1457 (CodB) (PA5099): Permease, cytosine/purines, uracil, thiamine, allantoin family protein; hutH (PA5098): Histidine ammonia-lyase (EC 4.3.1.3); hisT (PA5097): Histidine transport protein (permease); hutX (PA5096): Histidine ABC transporter, histidine-binding protein (TC 3.A.1); hutW (PA5095): Histidine ABC transporter, permease protein (TC 3.A.1); hutV (PA5094): Histidine ABC transporter, ATP-binding protein; hutH2 (PA5093): Histidine ammonia-lyase (EC 4.3.1.3); hutI (PA5092): Imidazolonepropionase (EC 3.5.2.7); hutG (PA5091): N-formylglutamate deformylase (EC 3.5.1.68).
